Relations of Homo sapiens PGBD1 in Comparative Toxicogenomics Database, through Pathway Commons
This database curates links between chemicals and genes. Its gene-to-gene pairs are inferred by rule, often only because both genes are linked to the same chemical, so the cited papers may not show a direct effect.

PGBD1 has its expression controlled by TGFB1 [PMID 30165855].
PGBD1 is affected by 17beta-estradiol [PMID 30165855]; FR900359 [PMID 37730182]; acrylamide [PMID 32763439]; aflatoxin B1 [PMID 27153756]; all-trans-retinoic acid [PMID 33167477]; atrazine [PMID 22378314]; benzo[a]pyrene [PMID 20106945, 21632981]; benzo[a]pyrene diol epoxide I [PMID 20382639]; butanal [PMID 26079696]; caffeine [PMID 35688186]; copper(II) sulfate [PMID 19549813]; cyclosporin A [PMID 25562108]; doxorubicin [PMID 29803840]; ethyl methanesulfonate [PMID 23649840]; formaldehyde [PMID 23649840]; leflunomide [PMID 28988120]; methyl methanesulfonate [PMID 23649840]; paracetamol [PMID 22230336]; quercetin [PMID 21632981]; temozolomide [PMID 31758290]; trichostatin A [PMID 28542535].